# ADGRE5
Organism: Homo sapiens
Protein name: Adhesion G protein-coupled receptor E5

Receptors in cell-cell communication lists:
1. CD55 (Complement decay-accelerating factor): listed by Baccin 2019 (via LIANA), CellChatDB (via LIANA), ConnectomeDB2025, HPMR (via LIANA), ICELLNET v2, NicheNet v2, connectomeDB2020; plasma membrane ligand; PMID 23447688, 11297558, 17449467
2. LPAR1 (Lysophosphatidic acid receptor 1): listed by OmniPath ligrecextra
3. LPAR2 (Lysophosphatidic acid receptor 2): listed by OmniPath ligrecextra
4. LPAR3 (Lysophosphatidic acid receptor 3): listed by OmniPath ligrecextra
5. THY1 (Thy-1 membrane glycoprotein): listed by ConnectomeDB2025; most lists have ligand and receptor the other way round; PMID 22210915